Candidate Homo sapiens genes, from OCR of the figure and alias matching: IRF6, NFKB1, NFKB2, REL, RELA, RELB, IL1B, IL18, NLRP3

Caption: PS inhibit the NLRP3 inflammasome through two different pathways. To activate the NLRP3 inflammasome, NF-κB was stimulated in the early stage (1 h after treatment with LPS/ATP) and ER stress was stimulated in the late stage (12 h after treatment with LPS/ATP); both pathways enhanced Ca2+ accumulation and the subsequent mtROS generation, which lead to IL-1β and IL-18 release. PS inhibited the NF-κB signaling pathway in the early stage and downregulated ER stress in the late stage, which reduced intracellular Ca2+-mediated mtROS production and subsequently inhibited NLRP3 inflammasome-induced IL-1β and IL-18 release. NLRP3: NOD, LRR, and pyrin domain-containing protein 3; NF-κB: nuclear factor-κB; ER: endoplasmic reticulum; mtROS: mitochondrial reactive oxygen species.
Paper: Anthocyanins from Hibiscus syriacus L. Inhibit NLRP3 Inflammasome in BV2 Microglia Cells by Alleviating NF-κB- and ER Stress-Induced Ca2+ Accumulation and Mitochondrial ROS Production. Ilandarage Menu Neelaka Molagoda, et al. Oxid Med Cell Longev. 2021;2021:1246491. PMC7878077, F9
Pathway figure: PS inhibit the NLRP3 inflammasome through two different pathways
